Caption: Glycolysis in Giardia. The diagram indicated which enzymes have been directly identified by KEGG (green), which have been identified during this study (red), and which are not present (grey). As can be seen, most glycolytic enzymes are present in Giardia. A more technical representation of this image is present in Figure S1. Key. The metabolites are labeled in grey boxes, the enzymes which catalyze reactions from one metabolite to another are shown in rectangles with their EC number indicated, and are colored according to their similarity to enzymes of other species: green: enzymatic function registered in KEGG; red: found in Giardia with bit-score >300 and these are enzyme candidates with fairly high degrees of certainty; grey: found in Giardia with bit-score <100; there were no enzymes found in Giardia with bit-scores between 100–300 in this pathway.
Paper: Reconstruction of Sugar Metabolic Pathways of Giardia lamblia . Jian Han, et al. Int J Proteomics. 2012;2012:980829. PMC3483818, F1
Pathway figure: Glycolysis in Giardia
